Ortholog: glycosyltransferase
KEGG ortholog K15936
Symbol: urdGT2
EC: 2.4.1.-

Reactions catalysed
- UWM6 + dTDP-D-olivose <=> C1'-C9-Glycosylated UWM6 + dTDP (R09345)

Pathways
- Biosynthesis of type II polyketide products (map01057)
- Biosynthesis of secondary metabolites (map01110)

Cross-references
- CAZy: GT1

References
- Faust B et al. Two new tailoring enzymes, a glycosyltransferase and an oxygenase, involved in biosynthesis of the angucycline antibiotic urdamycin A in Streptomyces fradiae Tu2717. Microbiology 146 ( Pt 1):147-54 (2000) doi:10.1099/00221287-146-1-147
- Mittler M et al. Structure and action of the C-C bond-forming glycosyltransferase UrdGT2 involved in the biosynthesis of the antibiotic urdamycin. J Mol Biol 372:67-76 (2007) doi:10.1016/j.jmb.2007.06.005
- Baig I et al. On the acceptor substrate of C-glycosyltransferase UrdGT2: three prejadomycin C-Glycosides from an engineered mutant of Streptomyces globisporus 1912 DeltalndE(urdGT2). Angew Chem Int Ed Engl 45:7842-6 (2006) doi:10.1002/anie.200603176
